IPs transport between nucleus and ER lumen (SBML model, repository Pikarz/reactome-sim)

Publication: PMID 9923613
Annotated as: Reactome R-HSA-1855192, GO:0033271

Inositol phosphate IP6 is imported to the endoplasmic reticulum (ER) lumen from the nucleus (Caffrey et al. 1999). The molecular details of these transport processes remain uncertain.

Compartments: endoplasmic reticulum lumen GO:0005788; nucleoplasm GO:0005654

Species
- IP6 [endoplasmic reticulum lumen] [endoplasmic reticulum lumen]: symbol species_2024018; Reactome R-ALL-2024018. Derived from a Reactome SimpleEntity. This is a small compound
- IP6 [nucleoplasm] [nucleoplasm]: symbol species_2023929; Reactome R-ALL-2023929. Derived from a Reactome SimpleEntity. This is a small compound

Reactions
1. IP6 transports from the nucleus to the ER lumen: IP6 [nucleoplasm] [nucleoplasm] => IP6 [endoplasmic reticulum lumen] [endoplasmic reticulum lumen]
   rate = lambda_1 * species_2023929^1
   Reactome R-HSA-1855187, GO:0051169, PMID 9923613
   Inositol 1,2,3,4,5,6-hexakisphosphate (IP6) translocates from the nucleus to the endoplasmic reticulum (ER) lumen (Caffrey et al. 1999).
2. reaction_output_degradation: IP6 [endoplasmic reticulum lumen] [endoplasmic reticulum lumen] => (nothing)
   rate = K_out * species_2024018
3. reaction_input: (nothing) => IP6 [nucleoplasm] [nucleoplasm]
   rate = K_in

Rules and equations
- K_in = 10^log_K_in
- K_out = 10^log_K_out
- lambda_1 = 10^log_lambda_1
- d(y_2024018)/dt = (species_2024018 - y_2024018) / (time + epsilon)
- d(y2_2024018)/dt = (species_2024018^2 - y2_2024018) / (time + epsilon)
- d(y_2023929)/dt = (species_2023929 - y_2023929) / (time + epsilon)
- d(y2_2023929)/dt = (species_2023929^2 - y2_2023929) / (time + epsilon)

Parameters
Ku = 10; Ur = 0.7; epsilon = 1e-06; M = 1; log_K_in = 0; log_K_out = 0.499687; log_lambda_1 = 0.477121; mu_2024018 = 0.5; y_2024018 = 0; y2_2024018 = 0; mu_2023929 = 0.5; y_2023929 = 0
y2_2023929 = 0